Adamts7 (MGI:MGI:1347346)
Organism: Mus musculus
Type: Gene Ontology causal activity model

Annotated activities:
- Adamts7 has metallopeptidase activity [direct assay: PMID 15192113]
- Adamts7 acts causally upstream of or within proteolysis [direct assay: PMID 15192113]
Other statements:
- Adamts7 (located in cell surface) [direct assay: PMID 15192113]